Androstenediol
Oryctolagus cuniculus, Comparative Toxicogenomics Database, MeSH D015114

Interactions in context:
- DHRS11 protein results in increased oxidation of Androstenediol (PMID 30926317)
